A biosynthetic gene cluster
Organism: Aspergillus sp. FM242 (NCBI taxon 2741095)
Biosynthetic class: PKS
Locus: MT457560.1, positions 1-33994
Annotation: completeness unknown, quality questionable.

Genes, in cluster order
- QKG86288.1: cupin
- QKG86289.1: peptide hydrolase
- SvioM (QKG86290.1): O-methyltransferase. predicted role: biosynthetic, additional
- SvioL (QKG86291.1): laccase
- SvioC (QKG86292.1): enoyl reductase. predicted role: biosynthetic, additional
- SvioX (QKG86293.1): hypothetical protein
- SvioT (QKG86294.1): MFS general substrate transporter. predicted role: other
- SvioA (QKG86295.1): non-reducing polyketide synthase. predicted role: biosynthetic; domain order SAT - PKS_KS(Iterative-KS) - PKS_AT - PT - PP-binding - ACP - Thioesterase
- SvioR1 (QKG86296.1): aurofusarin biosynthesis regulatory protein
- SvioR2 (QKG86297.1): fungal specific transcription factor domain protein
- QKG86298.1: glycosyl transferase

References: PMID 32433885, doi:10.1021/acs.orglett.0c01411

This cluster makes waikikiamide A, waikikiamide B, waikikiamide C, (+)-semivioxanthin and 1 more (MIBiG BGC0002253).

Compounds
- waikikiamide A: SMILES COC1=CC2=CC3=C(C(=O)O[C@H](C)C3)C(O)=C2C2=C1[C@H]1[C@@]3(O2)C(=[N+]([O-])C2=C3C=CC3=C2C=CC(C)(C)O3)C(C)(C)[C@@H]2C[C@]34CCCN3C(=O)[C@@]21NC4=O; database ids npatlas:NPA032306
- waikikiamide B: SMILES COC1=CC2=CC3=C(C(=O)O[C@H](C)C3)C(O)=C2C2=C1[C@H]1[C@@]3(O2)C(=NC2=C3C=CC3=C2C=CC(C)(C)O3)C(C)(C)[C@@H]2C[C@]34CCCN3C(=O)[C@@]21NC4=O; database ids npatlas:NPA032307
- waikikiamide C: SMILES CO[C@H]1C2=C(N(O)C3=C2C=CC2=C3[C@@H](OC)[C@H](ON3C(=O)[C@@]4(C[C@@]56NC(=O)[C@]7(CCCN7C5=O)C[C@H]6C4(C)C)C4=C3C3=C(C=C4)OC(C)(C)C=C3)C(C)(C)O2)C(C)(C)[C@@H]2C[C@]34CCCN3C(=O)[C@]12NC4=O; database ids npatlas:NPA032308
- (+)-semivioxanthin: SMILES C[C@@H]1CC2=CC3=CC(=CC(=C3C(=C2C(=O)O1)O)O)OC; database ids pubchem:194344
- semivioxanthin: SMILES C[C@@H]1CC2=CC3=CC(=CC(=C3C(=C2C(=O)O1)O)O)OC; database ids pubchem:194344